Curated chemical-gene interactions, Comparative Toxicogenomics Database
Organism: Rattus norvegicus

Interactions in context:
- [bafilomycin A1 co-treated with EGF protein] results in decreased abundance of the compound (PMID 22689575)
- Cycloheximide inhibits the reaction [[bafilomycin A1 co-treated with EGF protein] results in decreased abundance of the compound] (PMID 22689575)

Effects on cell and tissue processes:
- [colistinmethanesulfonic acid affects amino acid biosynthetic process] which results in decreased abundance of the compound, in Kidney (PMID 35189178)
- [colistinmethanesulfonic acid affects amino acid biosynthetic process] which results in decreased abundance of the compound, in Liver (PMID 35189178)
- [triptolide affects amino acid biosynthetic process] which results in decreased abundance of the compound, in Kidney (PMID 32519852)
- [acetosulfame affects amino acid metabolic process] which results in decreased abundance of the compound, in Plasma (PMID 35588986)
- [Benzo(a)pyrene affects amino acid metabolic process] which results in increased abundance of the compound, in Lung (PMID 36736873)
- [Carticaine affects amino acid metabolic process] which results in increased abundance of the compound, in Schwann Cells, Cell Line, Transformed (PMID 39580065)
- [Clay affects amino acid metabolic process] which results in decreased abundance of the compound, in Kidney (PMID 34517062)
- [daidzein affects amino acid metabolic process] which results in decreased abundance of the compound, in Plasma (PMID 39954026)
- [ershiwuwei shanhu affects amino acid metabolic process] which results in decreased abundance of the compound, in Liver (PMID 34517062)
- [ershiwuwei shanhu affects amino acid metabolic process] which results in decreased abundance of the compound, in Kidney (PMID 34517062)
- [ershiwuwei shanhu affects amino acid metabolic process] which results in increased abundance of the compound, in Serum (PMID 34517062)
- [Genistein affects amino acid metabolic process] which results in increased abundance of the compound, in Plasma (PMID 39954026)
- [Indomethacin affects amino acid metabolic process] which results in decreased abundance of the compound, in Liver (PMID 36868495)
- [Indomethacin affects amino acid metabolic process] which results in decreased abundance of the compound, in Urine (PMID 36868495)
- [Lidocaine affects amino acid metabolic process] which results in decreased abundance of the compound, in Schwann Cells, Cell Line, Transformed (PMID 39580065)
- [paclobutrazol affects amino acid metabolic process] which results in decreased abundance of the compound, in Serum (PMID 35298131)
- [[Polychlorinated Biphenyls results in increased abundance of [Polychlorinated Biphenyls co-treated with Chlorodiphenyl (54% Chlorine)]] which affects amino acid metabolic process] which results in increased abundance of the compound, in Plasma (PMID 34994547)
- [Saccharin affects amino acid metabolic process] which results in decreased abundance of the compound, in Plasma (PMID 35588986)
- [Selenium deficiency affects amino acid metabolic process] which results in decreased abundance of the compound, in Heart (PMID 38796086)
- [Carticaine affects amino acid transport] which results in increased secretion of the compound, in Schwann Cells, Cell Line, Transformed (PMID 39580065)
- [Lidocaine affects amino acid transport] which results in increased secretion of the compound, in Schwann Cells, Cell Line, Transformed (PMID 39580065)
- [Caffeine affects regulation of metabolic process] which affects the abundance of the compound, in Serum (PMID 31568846)
- [Cisplatin affects regulation of metabolic process] which results in decreased abundance of the compound, in Kidney (PMID 31926187)
- [Cisplatin affects regulation of metabolic process] which results in increased abundance of the compound, in Urine (PMID 31926187)
- [Copper Sulfate affects regulation of metabolic process] which results in decreased abundance of the compound, in Feces (PMID 32027963)

Compound: Phenylalanine (MeSH D010649)
